MNXR123823: homomethionine N-monooxygenase

Reaction: CO2 (MNXM13) + (E)-8-(methylsulfanyl)octanal oxime (MNXM3521) + 2 an oxidized flavin (MNXM729100) + 3 H2O (WATER) = 2 a reduced flavin (MNXM728238) + L-pentahomomethionine (MNXM730735) + 2 O2 (MNXM735438)
Not balanced or not checked.
Compounds:
- CO2 (MNXM13; chebi:16526), CO2, charge 0, SMILES O=C=O
- (E)-8-(methylsulfanyl)octanal oxime (MNXM3521; chebi:134684), C9H19NOS, charge 0, SMILES CSCCCCCCC/C=N/O
- an oxidized flavin (MNXM729100; chebi:60531), C12H8N4O2*, charge -1, SMILES [*]N1C2=CC(C)=C(C)C=C2N=C2C(=O)[N-]C(=O)N=C21
- H2O (WATER; mnx:WATER), H2O, charge 0, SMILES [H]O[H]
- a reduced flavin (MNXM728238; chebi:62787), C12H11N4O2*, charge 0, SMILES [*]N1C2=CC(C)=C(C)C=C2NC2=C1NC(=O)NC2=O
- L-pentahomomethionine (MNXM730735; chebi:134635), C10H21NO2S, charge 0, SMILES CSCCCCCCC[C@H]([NH3+])C(=O)[O-]
- O2 (MNXM735438; chebi:15379), O2, charge 0, SMILES O=O
EC numbers: 1.14.14.42 (homomethionine N-monooxygenase)

The same reaction in each source database:
- MetaCyc RXNQT-4312: L-pentahomomethionine + 2 dioxygen + 2 a reduced [NADPH-hemoprotein reductase] => (E)-8-(methylsulfanyl)octanal oxime + CO2 + 3 H2O + 2 an oxidized [NADPH-hemoprotein reductase]
